Reaction: H2O + Acetyl-CoA + 2,3,4,5-Tetrahydrodipicolinate <-> Coenzyme A + N-Acetyl-L-2-amino-6-oxopimelate (SABIO-RK)